CCDC92-CEP164 complex
Homo sapiens, CORUM

Functions: DNA damage response; cilium assembly
Cell line: retina
Purification: two hybrid; pull down
Reference: PMID 22863007

Subunits (2):
- CCDC92 (coiled-coil domain containing 92): Coiled-coil domain-containing protein 92
- CEP164 (centrosomal protein 164): Centrosomal protein of 164 kDa
